Regulon: RbsR2 regulon
Organism: Macrococcus caseolyticus JCSC5402
Source: RegPrecise 3
Regulator type: Transcription factor
Regulation mode: repressor
Size: 4 genes in 1 operons
Method: comparative genomics reconstruction; positions are relative to the first gene's start codon
Biological process: Ribose utilization
Effector: Ribose
Regulator family: LacI
Regulator locus tag: MCCL_0348
Regulog: RbsR2 - Staphylococcaceae

Regulated operons:
- rbsR2-rbsK-MCCL_0350-MCCL_0351. Site: TTATGTAATCGGTTACACAA at -36 (score 6.6). Genes: rbsR2 (MCCL_0348): Transcriptional repressor of ribose utilization RbsR2, LacI family; rbsK (MCCL_0349): Ribokinase (EC 2.7.1.15); MCCL_0350: hypothetical protein; MCCL_0351: hypothetical protein.
